The initial stages of vesicle elongation in macroautophagy
Proteotoxicity: An Underappreciated Pathology in Cardiac Disease. Marco Sandri, et al. J Mol Cell Cardiol. ;0:3-10. PMC4011959, Figure 3

The initial stages of vesicle elongation in macroautophagy. A. Only the initial stages are shown, focusing on the seminal role played by Atg7 in the process, where it intersects with the two possible pathways. The first pathway (top) occurs through the direct interaction of Atg12 with Atg5. This interaction requires the E1-like activity of Atg7. The second pathway involves the addition of phosphotidylethanolamine (PE, shown lower left) to LC3-I, the mammalian homologue of the yeast protein, Atg8. This process is mediated by a protease, Atg4 followed by Atg7’s E1-like enzymatic activity to add PE to LC3-I, coupled with the E2-like activity of Atg3. B. Electron micrograph of a cardiomyocyte derived from the heart of mouse that overexpresses (approximately 10-fold) Atg7. Immediately apparent are elaborated, linear membranes. These structures do not affect cardiac function during the animal’s lifetime [].

Automatic matches of the figure's words to Homo sapiens gene names (unchecked): ATG5, ATG10, ATG12, ATG7, ATG3
